# (Gal)3 (GalNAc)1 (Glc)2 (Kdo)1 (Lgro-manHep)2 (Neu5Ac)1 (P)1
KEGG glycan G03983

Properties
- Mass: 2007.7
- Composition: (Gal)3 (GalNAc)1 (Glc)2 (Kdo)1 (Lgro-manHep)2 (Neu5Ac)1 (P)1

Cross-references
- CCSD
- GlyTouCan: G93387HF
- JCGGDB: JCGG-STR010611

References
- St Michael F et al. The structures of the lipooligosaccharide and capsule polysaccharide of Campylobacter jejuni genome sequenced strain NCTC 11168. Eur J Biochem 269:5119-36 (2002) PMID:12392544
